Glyoxylate Bypass in Methanococcus maripaludis
Subsystem of Richards2016 - Genome-scale metabolic reconstruction of Methanococcus maripaludis (iMR539) (BioModels BIOMD0000001099), a genome-scale metabolic model of Methanococcus maripaludis. It holds 1 reaction and 1 gene.

- H+ + Oxaloacetate + NADH → L-Malate + NAD in the cytosol. (S)-malate:NAD+ oxidoreductase (EC 1.1.1.37), encoded by MMP0645.